Pathway figure: Locations and contributions of the phosphotransferases EPT1 and CEPT1 to the biosynthesis of ethanolamine phospholipids
Paper: Locations and contributions of the phosphotransferases EPT1 and CEPT1 to the biosynthesis of ethanolamine phospholipids. Yasuhiro Horibata, et al. J Lipid Res. 2020 Aug;61(8):1221-1231. PMC7397746, F1
Automatic matches of the figure's words to Homo sapiens gene names (unchecked): LPA, PSD, CEPT1

Caption: Biosynthetic pathway and subcellular location for synthesis of EP in mammalian cells. The biosynthetic pathway of PE (A), plasmanyl-PE, and plasmenyl-PE (B) is shown. A detailed explanation is in the Introduction. This study reveals subcellular locations and contributions of EPT1 and CEPT1 to the biosynthesis of EP. GPE, glycerophosphoethanolamine; LPA, lysoPA.
